Text mining of the figure suggests these Homo sapiens genes: EGFR, EGF, MTOR, STAT3
Text mining of the figure suggests these Mus musculus genes: tk, Egfr, Egf, ras, Mtor, Stat3

Caption: (A) Epidermal growth factor receptor (EGFR) pathway. The figure emphasizes the main signaling cascades: mitogen-activated protein kinase (MAPK), signal transducer and activator of transcription 3 (STAT3), and mammalian target of rapamycin (mTOR). (B) Differences between the activation mechanism of wild-type and mutant EGFR; the figure shows the role of tyrosine kinase inhibitors (TKIs) in the inhibition of EGFR by competing with ATP for the binding to the tyrosine domain kinase (TK).
Paper: Effect of Epigallocatechin-3-Gallate on EGFR Signaling and Migration in Non-Small Cell Lung Cancer. Cristina Minnelli, et al. Int J Mol Sci. 2021 Nov;22(21):11833. PMC8583909, F1
Pathway figure: Effect of Epigallocatechin-3-Gallate on EGFR Signaling and Migration in Non-Small Cell Lung Cancer
